EC 3.5.3.3: creatinase

Other names: creatine amidinohydrolase
Class: Hydrolases (EC 3.-.-.-) > Acting on carbon-nitrogen bonds, other than peptide bonds (EC 3.5.-.-) > In linear amidines (EC 3.5.3.-)
Reaction catalysed:
- creatine + H2O = sarcosine + urea
Rhea reactions: creatine + H2O = sarcosine + urea (RHEA:22456)

Swiss-Prot proteins (3 in 3 organisms):
- Bacillus sp. (strain B-0618): P38487
- Flavobacterium sp. (strain U-188): P19213
- Pseudomonas putida (Arthrobacter siderocapsulatus): P38488
